Plant Salinity Sensors: Current Understanding and Future Directions
Plant Salinity Sensors: Current Understanding and Future Directions. Cheng-Feng Wang, et al. Front Plant Sci. 2022;13:859224. PMC9022007, F1

Schematic diagram of plant salt-stress sensors and signal transduction pathways involved in salt stress responses. High salt stress causes osmotic stress and ionic stress, both of which lead to the accumulation of ROS, triggering oxidative stress. (1) High concentrations of salt ions alter the concentration of ions in the cell wall, which are sensed by specific sensors or receptors (such as RLKs, GIPC, and FER), which activate signaling pathways such as the SOS pathway to redistribute ions and achieve ion homeostasis. (2) Changes in the balance between ion concentrations inside and outside the cell change the cell’s osmotic potential. The cell senses these changes through specific sensors (such as HPKs, NSCCs, and BON) and, through MAPK cascades (such as the HOG pathway), regulates the synthesis of organic osmolytes (such as proline and betaine) and the absorption of ions to achieve osmotic homeostasis. (3) The accumulation of ROS generated by plasma membrane–bound NADPH oxidase under salinity leads to secondary oxidative stress. Transcription factors such as CBF/DREB regulate the synthesis of some stress proteins (such as RD29A) to deal with the damage caused by secondary metabolites and achieve ROS homeostasis. Finally, salt tolerance is achieved through the synergy of various signaling pathways and the expression of salt tolerance–related genes. ROS, reactive oxygen species; RLKs, receptor-like protein kinases; GIPC, glycosyl inositol phosphorylceramide; FER, FERONIA; HPKs, histidine protein kinases; NSCCs, non-selective cation channels; BON, BONZAI1; SOS pathway, Salt Overly Sensitive pathway; MAPK cascades, mitogen-activated protein kinase cascades; HOG pathway, high-osmolarity glycerol pathway; NADPH, nicotinamide adenine dinucleotide phosphaten; CBF, CRT/DRE-binding factor; DREB, dehydration responsive element binding protein; ANN1, ANNEXIN1; CNGC, cyclic nucleotide-gated channel; GORK, Guard Cell Outward-Rectifying Potassium Channel; NHX, Na+/H+ exchanger.
